MIBiG BGC0002150: triculamin

Organism: Streptomyces triculaminicus (NCBI taxon 2816232)
Biosynthetic class: ribosomal, RiPP (RiPP type Lasso peptide; precursor peptide triA, core SKKSKPGDGIRGKGVRG; other crosslink between residues 1 and 8 (isopeptide bond with threaded tail))
Locus: JAFMOF010000002.1, positions 1721959-1725178
Annotation: completeness unknown, quality questionable.

Compounds
- triculamin: class Macrocyclic; bioactivity: antibacterial at 0.3 micromolar; structure evidence: Mass spectrometry [doi:10.1021/acs.jnatprod.2c00065]; NMR [doi:10.1021/acs.jnatprod.2c00065]

Genes, in cluster order
- triA (J1792_17935, MBO0654592.1; 52 aa, + strand): Precursor peptide
- triC (J1792_17940, MBO0654593.1; 376 aa, + strand): Lasso peptide cyclase. predicted role: biosynthetic, additional; domains Asn_synthase
- triD (J1792_17945, MBO0654594.1; 583 aa, + strand): ABC transporter ATP-binding protein. predicted role: transport

References: doi:10.1021/acs.jnatprod.2c00065, doi:10.1002/jbt.2570060305